Automatic matches of the figure's words to Homo sapiens gene names (unchecked): TLR4, MYD88, PELI1
Automatic matches of the figure's words to Mus musculus gene names (unchecked): Tlr4, Myd88, Peli1

Caption: Schema depicting the Peli1-mediated pathway following SAH. TLR4 signaling is initiated by SAH stimuli. Increased Peli1 after SAH positively regulates MyD88-dependent TLR4 signaling via cIAP1/2 activation. Upregulated cIAP1/2 facilitates phosphorylation of MAPK signaling pathway and activates pro-apoptotic pathway. These combined effects promotes microglia polarization into the M1 phenotype, sequentially releasing destructive pro-inflammatory cytokines to amplify the inflammatory response in the central nervous system (CNS). Suppression of Peli1 by Peli1-shRNA lentivirus impairs the induction of pro-inflammatory cytokines.
Paper: Peli1 Contributions in Microglial Activation, Neuroinflammatory Responses and Neurological Deficits Following Experimental Subarachnoid Hemorrhage. Xue-Ping Huang, et al. Front Mol Neurosci. 2017;10:398. PMC5714869, F6
Pathway figure: Schema depicting the Peli1-mediated pathway following SAH
